Chorismate biosynthesis in Macrococcoides caseolyticum (strain JCSC5402) (Macrococcus caseolyticus)

Class: Metabolic intermediate biosynthesis

Sub-pathway: chorismate from D-erythrose 4-phosphate and phosphoenolpyruvate
Step 2 of 7: 3-dehydroquinate synthase, gene aroB (MCCL_1118), UniProt B9E6K7, EC 4.2.3.4
  7-phospho-2-dehydro-3-deoxy-D-arabino-heptonate = 3-dehydroquinate + phosphate [RHEA:21968]
  Cofactors: Co(2+), Zn(2+), NAD(+)
  Location: Cytoplasm
  Evidence for the pathway: by sequence model
Step 4 of 7: Shikimate dehydrogenase (NADP(+)), gene aroE (MCCL_1245), UniProt B9E6Y4, EC 1.1.1.25
  shikimate + NADP(+) = 3-dehydroshikimate + NADPH + H(+) [RHEA:17737]
  Evidence for the pathway: by sequence model
Step 5 of 7: Shikimate kinase, gene aroK (MCCL_1182), UniProt B9E6S1, EC 2.7.1.71
  shikimate + ATP = 3-phosphoshikimate + ADP + H(+) [RHEA:13121]
  Cofactors: Mg(2+)
  Location: Cytoplasm
  Function: Catalyzes the specific phosphorylation of the 3-hydroxyl group of shikimic acid using ATP as a cosubstrate.
  Evidence for the pathway: by sequence model
